RHEA:76131: 3',5'-cyclic GMP(out) + a dicarboxylate(in) = 3',5'-cyclic GMP(in) + a dicarboxylate(out)

Left side:
- 3',5'-cyclic GMP [3',5'-cyclic GMP(1−)] (outside): CHEBI:57746; formula C10H11N5O7P, charge -1; SMILES Nc1nc2c(ncn2[C@@H]2O[C@@H]3COP(=O)([O-])O[C@H]3[C@H]2O)c(=O)[nH]1
- a dicarboxylate [dicarboxylic acid dianion] (inside): CHEBI:28965; formula C2O4R, charge -2; SMILES O=C([O-])*C(=O)[O-]
Right side:
- 3',5'-cyclic GMP [3',5'-cyclic GMP(1−)] (inside): CHEBI:57746; formula C10H11N5O7P, charge -1; SMILES Nc1nc2c(ncn2[C@@H]2O[C@@H]3COP(=O)([O-])O[C@H]3[C@H]2O)c(=O)[nH]1
- a dicarboxylate [dicarboxylic acid dianion] (outside): CHEBI:28965; formula C2O4R, charge -2; SMILES O=C([O-])*C(=O)[O-]
Reaction SMILES (left to right): NC1=NC2=C(N=CN2[C@@H]2O[C@@H]3COP(=O)([O-])O[C@H]3[C@H]2O)C(=O)N1.O=C([O-])*C(=O)[O-]>>NC1=NC2=C(N=CN2[C@@H]2O[C@@H]3COP(=O)([O-])O[C@H]3[C@H]2O)C(=O)N1.O=C([O-])*C(=O)[O-]
Status: approved, transport across a membrane, chemically balanced.

Enzymes curated in Swiss-Prot (7 proteins, 7 organisms):
- Rattus norvegicus (Rat): Slc22a6, Solute carrier family 22 member 6 (O35956; experimental; PMID:9228014)
- Bos taurus (Bovine): SLC22A6, Solute carrier family 22 member 6 (Q864Z3; by similarity)
- Homo sapiens (Human): SLC22A6, Solute carrier family 22 member 6 (Q4U2R8; by similarity)
- Macaca fascicularis (Crab-eating macaque) (Cynomolgus monkey): SLC22A6, Solute carrier family 22 member 6 (Q4W8A3; by similarity)
- Mus musculus (Mouse): Slc22a6, Solute carrier family 22 member 6 (Q8VC69; by similarity)
- Oryctolagus cuniculus (Rabbit): SLC22A6, Solute carrier family 22 member 6 (Q9TSY7; by similarity)
- Sus scrofa (Pig): SLC22A6, Solute carrier family 22 member 6 (Q8MK48; by similarity)

Literature: PMID:9228014
